CERS2
Organism: Homo sapiens
Identifier: Q96G23
Protein name: Ceramide synthase 2

Regulation collected from pathway and interaction resources:
1. MYC (Myc proto-oncogene protein) activates CERS2 [SPIKE; PMID 17093053]
2. KLF6 (Krueppel-like factor 6) induces transcription of CERS2 [ExTRI, TRRUST, DoRothEA confidence D; PMID 22169644]
3. SP1 (Transcription factor Sp1) induces transcription of CERS2 [ARACNe-GTEx, ExTRI, TRRUST, DoRothEA confidence A; PMID 22169644]
4. TRIM28 (Transcription intermediary factor 1-beta) regulates transcription of CERS2 [PAZAR; PMID 17542650]
5. hsa-miR-1-3p targets the mRNA of CERS2 [miRecords; PMID 15685193]
6. hsa-miR-221 targets the mRNA of CERS2 [miRTarBase; PMID 22393241]
7. hsa-miR-222-3p targets the mRNA of CERS2 [miRTarBase; PMID 22393241]
8. hsa-miR-93 targets the mRNA of CERS2 [miRTarBase; PMID 27099514]
9. Binding partners, no direction known: ASGR1 [HINT, HPRD, IntAct, Lit-BM-17, SPIKE; PMID 11543633, 21988832, 17145710]; ASGR2 [HINT, HPRD, IntAct, Lit-BM-17, SPIKE; PMID 11543633, 21988832, 16189514]; ATP6V0C [HINT, HPRD, IntAct, Lit-BM-17, SPIKE; PMID 11543633, 33961781, 21988832, 16189514]; SLC22A1 [HINT, HPRD, IntAct, Lit-BM-17, SPIKE; PMID 11543633, 21988832, 17145710]

Intercellular roles and location: intracellular, receptor, transmembrane